# Dihydrochanoclavine-I aldehyde + H+ <=> 6,8-Dimethyl-6,7-didehydroergoline + H2O
KEGG reaction R12091

## Equation
Dihydrochanoclavine-I aldehyde + H+ <=> 6,8-Dimethyl-6,7-didehydroergoline + H2O

## Compounds
  H2O (C00001, H2O)
  H+ (C00080, H)
  6,8-Dimethyl-6,7-didehydroergoline (C20409, C16H19N2)
  Dihydrochanoclavine-I aldehyde (C21897, C16H20N2O)

## Pathways
  Indole alkaloid biosynthesis (map00901)
  Metabolic pathways (map01100)
  Biosynthesis of secondary metabolites (map01110)

## Modules
  Fumigaclavine biosynthesis, chanoclavine-I aldehyde => fumigaclavine C (M00964)

## Comment
  spontaneous

## References
  Wallwey C et al. Ergot alkaloid biosynthesis in Aspergillus fumigatus: Conversion of chanoclavine-I aldehyde to festuclavine by the festuclavine synthase FgaFS in the presence of the old yellow enzyme FgaOx3. Org Biomol Chem 8:3500-8 (2010) PMID:20526482
